A lipid-related gene of Arabidopsis thaliana (LIPID MAPS Proteome Database).

EC Number: 2.7.1.68
Summary: Encodes a phosphatidylinositol-4-phosphate 5-kinase. Exclusively expressed in roots. Essential for root hair growth.
Catalytic Activity: ATP + 1-phosphatidyl-1D-myo-inositol 4- phosphate = ADP + 1-phosphatidyl-1D-myo-inositol 4,5-bisphosphate.
Similarity: Contains 1 PIPK domain. {ECO:0000255 PROSITE- ProRule:PRU00781}.
Similarity: Contains 7 MORN repeats. {ECO:0000305}.
KEGG pathways: Endocytosis; Inositol phosphate metabolism; Metabolic pathways
Reactome pathways: Synthesis of PIPs at the plasma membrane
GO function: 1-phosphatidylinositol-4-phosphate 5-kinase activity (IDA); ATP binding (IEA)
GO process: phosphatidylinositol phosphorylation (IDA); root hair cell tip growth (IMP); root hair elongation (IMP)
GO component: apical plasma membrane (IDA); cytoplasm (IDA); plasma membrane (IDA)
Domains: MORN motif; Phosphatidylinositol-4-phosphate 5-kinase; Phosphatidylinositol-4-phosphate 5-kinase, C-terminal; Phosphatidylinositol-4-phosphate 5-kinase, N-terminal domain; Phosphatidylinositol-4-phosphate 5-kinase, core; Phosphatidylinositol-4-phosphate 5-kinase, core, subgroup; Phosphatidylinositol-4-phosphate 5-kinase, plant

Name of this entry: PIP5K3, phosphatidylinositol-4-phosphate 5-kinase 3 (Arabidopsis thaliana).